EC 2.6.1.107: beta-methylphenylalanine transaminase (BRENDA)
Reaction: (2S,3S)-3-methylphenylalanine + 2-oxoglutarate = (3S)-2-oxo-3-phenylbutanoate + L-glutamate
Class: Transferases > Transferring nitrogenous groups > Transaminases
Synonyms: TyrB

Huang, Y.T.; Lyu, S.Y.; Chuang, P.H.; Hsu, N.S.; Li, Y.S.; Chan, H.C.; Huang, C.J.; Liu, Y.C.; Wu, C.J.; Yang, W.B.; Li, T.L. In vitro characterization of enzymes involved in the synthesis of nonproteinogenic residue (2S,3S)-beta-methylphenylalanine in glycopeptide antibiotic mannopeptimycin (2009), ChemBioChem, 10, 2480-2487.
Organisms: Streptomyces hygroscopicus, Streptomyces hygroscopicus NRRL3085
Protein: mppJ (Q643C8) [Streptomyces hygroscopicus, Streptomyces hygroscopicus NRRL3085]
Natural substrates and products: (2S,3S)-3-methylphenylalanine + 2-oxoglutarate -> (3S)-2-oxo-3-phenylbutanoate + L-glutamate (the enzyme is involved in the biosynthesis of the glycopeptide antibiotic mannopeptimycin) [Streptomyces hygroscopicus, Streptomyces hygroscopicus NRRL3085]
Substrates and products: (2S,3S)-3-methylphenylalanine + 2-oxoglutarate -> (3S)-2-oxo-3-phenylbutanoate + L-glutamate [Streptomyces hygroscopicus, Streptomyces hygroscopicus NRRL3085]
Cofactors: pyridoxal 5'-phosphate (required) [Streptomyces hygroscopicus]
Function: physiological function (the enzyme is involved in the biosynthesis of the glycopeptide antibiotic mannopeptimycin) [Streptomyces hygroscopicus]
pH optimum: 8 (assay at) [Streptomyces hygroscopicus]
Temperature optimum: 25 °C (assay at) [Streptomyces hygroscopicus]
Cloning: expression in Escherichia coli [Streptomyces hygroscopicus]
Names used: TyrB [Streptomyces hygroscopicus]